# Sema4b
Organism: Mus musculus
Protein name: Semaphorin-4B

Receptors in cell-cell communication lists:
- Dcbld2 (Discoidin, CUB and LCCL domain-containing protein 2): listed by Baccin 2020, Cain 2020, ConnectomeDB2025, LIANA mouse consensus, OmniPath ligrecextra, Skelly 2018; inferred from the human pair; membrane ligand; curators' verdict: irrelevant; PMID 17213806
- Plxnb2 (Plexin-B2): listed by ConnectomeDB2025; PMID 38781210